Reaction: vinorine,[reduced NADPH---hemoprotein reductase]:oxygen oxidoreductase (21alpha-hydroxylating)
KEGG reaction R05877

[Equation]
Vinorine + [Reduced NADPH---hemoprotein reductase] + Oxygen <=> Vomilenine + [Oxidized NADPH---hemoprotein reductase] + H2O

[Compounds]
* H2O (C00001, H2O)
* Oxygen (C00007, O2)
* Vomilenine (C01761, C21H22N2O3)
* [Reduced NADPH---hemoprotein reductase] (C03024)
* [Oxidized NADPH---hemoprotein reductase] (C03161)
* Vinorine (C11807, C21H22N2O2)

[Substrate-product pairs]
* Vomilenine / Vinorine (RC01592)

[Pathways]
* Indole alkaloid biosynthesis (map00901)
* Metabolic pathways (map01100)
* Biosynthesis of secondary metabolites (map01110)

[Modules]
* Ajmaline biosynthesis, geissoschizine => ajmaline (M00979)

[Enzymes]
* vinorine hydroxylase (EC 1.14.14.104)

[Orthologs]
* vinorine hydroxylase (CYP5437, K22326)

[Cross-references]
* RHEA: 17260
